Virtual Cell model, repository virtualcell/vcdb: PI cycle Figure 6, 7 & S9

cloned from 'PI cycle Figure 6, 7 & S9' owned by user cherubim0521
cloned from 'FalkenburgerDicksonHille2013' owned by user hillelab
cloned from 'FDH2011' owned by user bfalken
model published as Falkenburger, Jensen, Hille, Journal of General Physiology, Feb. 2010. 
Application of Oxo-M is from t=100-130 s.
Activation of VSP is from t =100-102 s.

Compartments: EX; Ca_store; C; M; ERM; Golgi_Vesicle_M

Species
- IP3_pipette [EX]: initial 0
- PI4P_M [M]: initial 2000
- PH_YFP_PIP2_M [M]: initial 0
- KCNQ_M [M]: initial 4
- inactiveIP3R [ERM]: initial 0
- IP3_PH_YFP_C [C]: initial 0
- RLG_GDP_M [M]: initial 0
- RL_M [M]: initial 0
- GaGTP_PLC_M [M]: initial 0
- GaGTP_M [M]: initial 0
- RLGbeta_M [M]: initial 0
- Gbeta_M [M]: initial 0
- C1_dom_C [C]: initial 0
- K_C [C]: initial 100000
- Ca_C [C]: initial 0.13
- RGbeta_M [M]: initial 0
- R_M [M]: initial 500
- noninactiveIP3R [ERM]: initial 1
- boundPIP2_M [M]: initial (( - 1.0 + foldPIP2) * PIP2_M)
- IP3_LIBRAvIII_C [C]: initial 0
- LIBRAvIII_C [C]: initial 0
- G_GDP_M [M]: initial 40
- RG_GDP_M [M]: initial 0
- Ga_GDP_M [M]: initial 0
- DAG_M [M]: initial 13
- oxoM_EX [EX]: initial 0
- PA_2AG_M [M]: initial 0
- PLC_M [M]: initial 10
- PH_YFP_C [C]: initial 0
- PIP2_M [M]: initial 5000
- OxoM_conc_EX [EX]: initial 10
- Ca_Fura4F_C [C]: initial 0
- Ca_Ca_store [Ca_store]: initial 400
- Fura4F_C [C]: initial 0
- IP3_C [C]: initial 0.033
- Palk_C1 [C]: initial 1
- Palk_C2 [C]: initial 0
- Palk_C3 [C]: initial 0
- Palk_O4 [C]: initial 0
- C1_DAG_M [M]: initial 0
- GaGDP_PLC_M [M]: initial 0
- K_EX [EX]: initial 0
- KCNQ_PIP2_M [M]: initial 0
- PI4P_G [Golgi_Vesicle_M]: initial 1000
- PI_E [ERM]: initial 14000
- PI_M [M]: initial 1400
- PI_G [Golgi_Vesicle_M]: initial 35000
- P4M_C [C]: initial 0
- P4M_PI4P_M [M]: initial 0
- P4M_PI4P_G [Golgi_Vesicle_M]: initial 0
- FAPP1_C [C]: initial 0
- FAPP1_PI4P_G [Golgi_Vesicle_M]: initial 0

Reactions
1. Cabind_Fura4F: Ca_C [C] + Fura4F_C [C] <=> Ca_Fura4F_C [C]
   rate = (((Kf * Ca_C) * Fura4F_C) - (Kr * Ca_Fura4F_C))
   with Kf = speed_Ca_Fura4F s-1.uM-1, Kr = (speed_Ca_Fura4F * kd_Fura4F) s-1, speed_Ca_Fura4F = 10 uM-1.s-1, kd_Fura4F = 0.77 uM
   in C
2. IP3_LibraVIII: IP3_C [C] + LIBRAvIII_C [C] <=> IP3_LIBRAvIII_C [C]
   rate = (((Kf * IP3_C) * LIBRAvIII_C) - (Kr * IP3_LIBRAvIII_C))
   with Kf = speed_LibraVIII s-1.uM-1, Kr = (speed_LibraVIII * KD_LibraVIII) s-1, speed_LibraVIII = 1 uM-1.s-1, KD_LibraVIII = 0.5 uM
   in C
3. PLC_on_PI4P: PI4P_M [M] <=> DAG_M [M]
   modifier: GaGTP_PLC_M [M]
   rate = ((PI4P_M * (PLC_basal + (GaGTP_PLC_M * K_plc))) * ((t <= start) + (((start < t) * (t < end)) * (1.0 - exp(( - (t - start) / tau_PIP2_PLC))))) * 0.5)
   in M
4. NE_RG: RG_GDP_M [M] <=> GaGTP_M [M] + RGbeta_M [M]
   rate = ((Kf * RG_GDP_M) - ((Kr * GaGTP_M) * RGbeta_M))
   with Kf = 1.5e-05 s-1, Kr = 0 um2.s-1.molecules-1
   in M
5. L1: R_M [M] + oxoM_EX [EX] <=> RL_M [M]
   rate = (((Kf * R_M) * oxoM_EX) - (Kr * RL_M))
   with Kf = KfL1 s-1.uM-1, Kr = KrL1 s-1
   in M
6. h_reaction_IP3Rinactivation: noninactiveIP3R [ERM] <=> inactiveIP3R [ERM]
   modifier: Ca_C [C]
   rate = - ((KD_inh_Ca_IP3R - ((Ca_C + KD_inh_Ca_IP3R) * h)) * Kon_Ca_IP3R)
   with KD_inh_Ca_IP3R = 0.2 uM, Kon_Ca_IP3R = 2.7 molecules.um-2.uM-1.s-1
   in ERM
7. PIP5K_5Pase: PI4P_M [M] <=> PIP2_M [M]
   rate = ((Kf * PI4P_M) - (Kr * PIP2_M))
   with Kf = (foldPIP2 * (((t < start) * k5K_rest) + ((t >= start) * (t <= end) * k5k_Oxo))) s-1, Kr = 0.00144 s-1, k5K_rest = 0.0012 s-1, k5k_Oxo = (k5K_rest + ((stim_5k - k5K_rest + k5k_base) * (1.0 - exp(((start - t) / tau_stim_onset))))) s-1, k5k_base = 0.0117624 s-1, stim_5k = (stim_5K_max / (1.0 + exp( - (277.77777777777777 * ( - 0.0175 + OxoMforKinases))))) s-1, stim_5K_max = 0.0030923 s-1
   in M
8. NE_G: G_GDP_M [M] <=> GaGTP_M [M] + Gbeta_M [M]
   rate = ((Kf * G_GDP_M) - ((Kr * GaGTP_M) * Gbeta_M))
   with Kf = 1.5e-05 s-1, Kr = 0 um2.s-1.molecules-1
   in M
9. GTPase_Ga: GaGTP_M [M] <=> Ga_GDP_M [M]
   rate = (Kf * GaGTP_M)
   with Kf = 0.026 s-1
   in M
10. IP3deg_Palk: IP3_C [C] => (nothing)
   modifier: Ca_C [C]
   rate = (Kf * IP3_C)
   with Kf = (r_Palk_IP3ase * (k5P + (k3K * Ca_C * Ca_C / ((Ca_C * Ca_C) + (kdeg * kdeg))))) s-1, Kr = 0 uM.s-1, k3K = 40 s-1, r_Palk_IP3ase = 0 1, k5P = 0.005 s-1, kdeg = 0.4 uM
   in C
11. r12: Palk_C1 [C] <=> Palk_C2 [C]
   modifier: IP3_C [C]
   rate = ((Kf * Palk_C1) - (Kr * Palk_C2))
   with Kf = (q12 * perms2pers) s-1, Kr = (q21 * perms2pers) s-1, q12 = 0.74 1, q21 = ((VP21 / (1.0 + (kp21 * (IP3_nM ^ 3.0)))) + bp21) 1, VP21 = 0.0949 1, IP3_nM = (IP3_C * uM2nM) 1, bp21 = 0.11 1, kp21 = 5e-10 1
   in C
12. r23: Palk_C2 [C] <=> Palk_C3 [C]
   modifiers: IP3_C [C], Ca_C [C]
   rate = ((Kf * Palk_C2) - (Kr * Palk_C3))
   with Kf = (q23 * perms2pers) s-1, Kr = (q32 * perms2pers) s-1, q23 = (alpha23 * p23 * P23) 1, q32 = (alpha32 * p32 * P32) 1, p32 = (((V32 / ((k32 ^ 3.0) + (Ca_nM ^ 3.0))) + b32) * ((Vm32 * (Ca_nM ^ 7.0) / ((km32 ^ 7.0) + (Ca_nM ^ 7.0))) + bm32)) 1, P32 = ((VP32 * (IP3_nM ^ 3.0) / (1.0 + (kp32 * (IP3_nM ^ 3.0)))) + bp32) 1, alpha32 = 50 1, VP32 = 3e-12 1, IP3_nM = (ip3_Palk_scale_factor * IP3_C * uM2nM) 1, bp32 = 0 1, kp32 = 1.5e-10 1, b32 = 0.005 1, km32 = 150 1, V32 = 7e+06 1, bm32 = 0.03 1, k32 = 520 1, Ca_nM = (Ca_C * uM2nM) 1, Vm32 = 1.06 1, p23 = (a23 - (((V23 / ((k23 ^ 2.0) + (Ca_nM ^ 2.0))) + b23) * ((Vm23 * (Ca_nM ^ 5.0) / ((km23 ^ 5.0) + (Ca_nM ^ 5.0))) + bm23))) 1, P23 = ((VP23 / (1.0 + (kp23 * (IP3_nM ^ 3.0)))) + bp23) 1, alpha23 = 1000 1, bp23 = 0.001 1, VP23 = 0.162 1, kp23 = 5e-09 1, Vm23 = 0.3545 1, km23 = 72 1, b23 = 2.2 1, bm23 = 0.042 1, a23 = 0.977517 1, V23 = 1.08e-06 1, k23 = 2000 1, ip3_Palk_scale_factor = 1 1
   in C
13. r24: Palk_C2 [C] <=> Palk_O4 [C]
   rate = ((Kf * Palk_C2) - (Kr * Palk_O4))
   with Kf = q24 s-1, Kr = q42 s-1, q24 = (7.84 * perms2pers) s-1, q42 = (3.6 * perms2pers) s-1
   in C
14. PIP2_buffering: PIP2_M [M] <=> boundPIP2_M [M]
   rate = ((Kf * PIP2_M) - (Kr * boundPIP2_M))
   with Kf = (( - 1.0 + foldPIP2) * speed_buffering) s-1, Kr = speed_buffering s-1, speed_buffering = 1 s-1
   in M
15. L2beta: RGbeta_M [M] + oxoM_EX [EX] <=> RLGbeta_M [M]
   rate = (((Kf * RGbeta_M) * oxoM_EX) - (Kr * RLGbeta_M))
   with Kf = KfL2 s-1.uM-1, Kr = KrL2 s-1
   in M
16. NE_RLG: RLG_GDP_M [M] <=> GaGTP_M [M] + RLGbeta_M [M]
   rate = (Kf * RLG_GDP_M)
   with Kf = 0.65 s-1
   in M
17. NE_GaP: GaGDP_PLC_M [M] <=> GaGTP_PLC_M [M]
   rate = (4.7 * GaGDP_PLC_M)
   in M
18. PH_YFP_PIP2: PIP2_M [M] + PH_YFP_C [C] <=> PH_YFP_PIP2_M [M]
   rate = (((Kf * PIP2_M) * PH_YFP_C) - (Kr * PH_YFP_PIP2_M))
   with Kf = speed_PH_PIP2 s-1.uM-1, Kr = (KD_PH_PIP2 * speed_PH_PIP2) s-1
   in M
19. VSP: PIP2_M [M] <=> PI4P_M [M]
   rate = ((Kf * PIP2_M) - (Kr * PI4P_M))
   with Kf = (kVSP * foldPIP2) s-1, Kr = 0 s-1, kVSP = (VSPmax / (1.0 + exp((1.5 * qKT * (V - Vhalf))))) s-1, Vhalf = 0.1 V, V = (Vhold + (( - Vhold + Vstep) * (t > VSP_start) * (t < VSP_end))) V, VSPmax = 0 s-1, qKT = -40.5898 A.s3.kg-1.m-2, VSP_end = 150 s, Vstep = 0.1 V, Vhold = -0.06 V, VSP_start = 50 s
   in M
20. G1beta: R_M [M] + Gbeta_M [M] <=> RGbeta_M [M]
   rate = (((Kf * R_M) * Gbeta_M) - (Kr * RGbeta_M))
   with Kf = KfG1 um2.s-1.molecules-1, Kr = KrG1 s-1
   in M
21. DAGPase: DAG_M [M] <=> PA_2AG_M [M]
   rate = (Kf * DAG_M)
   with Kf = 5 s-1
   in M
22. PI4K_4Pase_M: PI_M [M] <=> PI4P_M [M]
   rate = ((Kf * PI_M) - (Kr * PI4P_M))
   with Kf = (foldPIP2 * ((K4_rest * (t < (start + tau_stim_onset))) + (K4_Oxo * (t >= (start + tau_stim_onset)) * (t <= end)))) s-1, Kr = 0.000819 s-1, K4_Oxo = ((K4_rest + ((stim_4k - K4_rest + K4_base) * (1.0 - exp(((start + tau_stim_onset - t) / tau_stim_onset))))) / 4.0) s-1, stim_4k = ((0.0141486 / (1.0 + exp( - (277.77777777777777 * ( - 0.0175 + OxoMforKinases))))) * stim_second) s-1, K4_rest = 0.00039 s-1, K4_base = 0.000362826 s-1
   in M
23. PH_YFP_IP3: PH_YFP_C [C] + IP3_C [C] <=> IP3_PH_YFP_C [C]
   rate = (((Kf * PH_YFP_C) * IP3_C) - (Kr * IP3_PH_YFP_C))
   with Kf = speed_PH_IP3 s-1.uM-1, Kr = (KD_PH_IP3 * speed_PH_IP3) s-1
   in C
24. IP3Pase_FDH: IP3_C [C] => (nothing)
   rate = (K_IP3ase * IP3_C)
   with K_IP3ase = (0.08 * r_FDH_IP3ase) s-1, r_FDH_IP3ase = 50 s-1
   in C
25. G2beta: RL_M [M] + Gbeta_M [M] <=> RLGbeta_M [M]
   rate = (((Kf * RL_M) * Gbeta_M) - (Kr * RLGbeta_M))
   with Kf = KfG2 um2.s-1.molecules-1, Kr = KrG2 s-1
   in M
26. PLCdiss: GaGDP_PLC_M [M] <=> PLC_M [M] + Ga_GDP_M [M]
   rate = ((Kf * GaGDP_PLC_M) - ((Kr * PLC_M) * Ga_GDP_M))
   with Kf = 0.71 s-1, Kr = 0 um2.s-1.molecules-1
   in M
27. L2: RG_GDP_M [M] + oxoM_EX [EX] <=> RLG_GDP_M [M]
   rate = (((Kf * RG_GDP_M) * oxoM_EX) - (Kr * RLG_GDP_M))
   with Kf = KfL2 s-1.uM-1, Kr = KrL2 s-1
   in M
28. PLCassoc: GaGTP_M [M] + PLC_M [M] <=> GaGTP_PLC_M [M]
   rate = (((Kf * GaGTP_M) * PLC_M) - (Kr * GaGTP_PLC_M))
   with Kf = 1 um2.s-1.molecules-1, Kr = 0 s-1
   in M
29. G1: G_GDP_M [M] + R_M [M] <=> RG_GDP_M [M]
   rate = (((Kf * G_GDP_M) * R_M) - (Kr * RG_GDP_M))
   with Kf = KfG1 um2.s-1.molecules-1, Kr = KrG1 s-1
   in M
30. PIP2bindKCNQ: PIP2_M [M] + KCNQ_M [M] <=> KCNQ_PIP2_M [M]
   rate = ((Kf * PIP2_M * KCNQ_M) - (Kr * KCNQ_PIP2_M))
   with Kr = (KD_PIP2_KCNQ * Kf) s-1, Kf = speed_PIP2_KCNQ um2.molecules-1.s-1, KD_PIP2_KCNQ = KA_PIP2_KCNQ molecules.um-2, KA_PIP2_KCNQ = 2000 molecules.um-2, speed_PIP2_KCNQ = 0.05 um2.molecules-1.s-1
   in M
31. PIP2hydr: PIP2_M [M] <=> DAG_M [M] + IP3_C [C]
   modifier: GaGTP_PLC_M [M]
   rate = (((PIP2_M * (PLC_basal + (K_plc * foldPIP2 * GaGTP_PLC_M))) * (t <= start)) + ((PIP2_M * (PLC_basal + (K_plc * foldPIP2 * GaGTP_PLC_M))) * ((1.0 - exp(( - (t - start) / tau_PIP2_PLC))) * (start < t) * (t < end))))
   in M
32. IP3_dialysis: IP3_pipette [EX] <=> IP3_C [C]
   rate = ((Kf * IP3_pipette) - (Kr * IP3_C))
   with Kf = (0.015 * (t > start) * k_pipette) molecules.um-2.s-1.uM-1, Kr = (0.015 * (t > start) * k_pipette) molecules.um-2.s-1.uM-1, k_pipette = 0 s-1
   in M
33. GTPase_GaP: GaGTP_PLC_M [M] <=> GaGDP_PLC_M [M]
   rate = (15.0 * GaGTP_PLC_M)
   in M
34. Oxo_appl: OxoM_conc_EX [EX] <=> oxoM_EX [EX]
   rate = ((Kf * OxoM_conc_EX) - (Kr * oxoM_EX))
   with Kf = (50.0 * (t > start) * (t < end)) s-1, Kr = (50.0 * (t > end)) s-1
   in EX
35. G2: G_GDP_M [M] + RL_M [M] <=> RLG_GDP_M [M]
   rate = (((Kf * G_GDP_M) * RL_M) - (Kr * RLG_GDP_M))
   with Kf = KfG2 um2.s-1.molecules-1, Kr = KrG2 s-1
   in M
36. reconstitution: Ga_GDP_M [M] + Gbeta_M [M] <=> G_GDP_M [M]
   rate = (Kf * Gbeta_M * Ga_GDP_M)
   with Kf = 1 um2.molecules-1.s-1
   in M
37. C1bindDAG: DAG_M [M] + C1_dom_C [C] <=> C1_DAG_M [M]
   rate = (((Kf * DAG_M) * C1_dom_C) - (Kr * C1_DAG_M))
   with Kf = speed_DAG_C1 s-1.uM-1, Kr = (KD_DAG_C1 * speed_DAG_C1) s-1
   in M
38. PI4K_4Pase_G: PI_G [Golgi_Vesicle_M] <=> PI4P_G [Golgi_Vesicle_M]
   rate = ((Kf * PI_G) - (Kr * PI4P_G))
   with Kf = (foldPIP2 * ((K4_rest * (t < (start + onset_second))) + (K4_Oxo * (t >= (start + onset_second)) * (t <= end)))) s-1, Kr = 0.3276 s-1, K4_Oxo = (K4_rest + ((stim_4k - K4_rest + K4_base) * (1.0 - exp(((start + onset_second - t) / tau_PI4K))))) s-1, stim_4k = (((stim_4k_max + 1.0) / (1.0 + exp( - (277.77777777777777 * ( - 0.0175 + OxoMforKinases))))) * 0.00288) s-1, K4_base = 0.00309787 s-1
   in Golgi_Vesicle_M
39. PIP5K_5Pase_G: PI4P_G [Golgi_Vesicle_M] <=> PIP2_M [M]
   rate = ((Kf * PI4P_G) - (Kr * PIP2_M))
   with Kf = (foldPIP2 * ((t >= (start + onset_second)) * (t <= end) * k5k_Oxo)) s-1, Kr = (0.024 * (t >= (start + onset_second)) * (t <= end)) s-1, k5k_Oxo = (k5k_rest + ((k5k_base + K5K_stim - k5k_rest) * (1.0 - exp(((start + onset_second - t) / tau_second))))) s-1, k5k_rest = 0.04 s-1, K5K_stim = (5.0 / (1.0 + exp( - (277.7777777777778 * ( - 0.0175 + OxoMforKinases))))) s-1, k5k_base = 0.0015875 s-1
   in M
40. PI_EX_M: PI_E [ERM] <=> PI_M [M]
   rate = ((Kf * PI_E) - (Kr * PI_M))
   with Kf = (((PI_EX_rest * (t <= (start + tau_stim_onset))) + (PI_EX_Oxo * ((start + tau_stim_onset) < t) * (t <= end))) / 4.0) s-1, Kr = (0.18144 / 4.0) s-1, PI_EX_rest = 0.018144 s-1, PI_EX_Oxo = (PI_EX_rest + ((PI_EX_base + PI_EX_stim - PI_EX_rest) * (1.0 - exp(((start + tau_stim_onset - t) / tau_PI_EX))))) s-1, PI_EX_base = 0.017927 s-1, tau_PI_EX = 100 s, PI_EX_stim = (stim_PI_EX_max / (1.0 + exp( - (277.7777777777778 * ( - 0.0175 + OxoMforKinases))))) s-1, stim_PI_EX_max = 0.02737 s-1
   in M
41. PI_EX_G: PI_E [ERM] <=> PI_G [Golgi_Vesicle_M]
   rate = ((Kf * PI_E) - (Kr * PI_G))
   with Kf = ((0.16 * 3.0) * a) s-1, Kr = ((0.064 * 3.0) * a) s-1, a = 0.5 s-1
   in Golgi_Vesicle_M
42. PI4P_P4M_G: P4M_C [C] + PI4P_G [Golgi_Vesicle_M] <=> P4M_PI4P_G [Golgi_Vesicle_M]
   rate = (((Kf * P4M_C) * PI4P_G) - (Kr * P4M_PI4P_G))
   with Kf = speed_P4M_PI4P s-1.uM-1, Kr = (KD_P4M_PI4P * speed_P4M_PI4P) s-1
   in Golgi_Vesicle_M
43. PI4P_P4M_M: PI4P_M [M] + P4M_C [C] <=> P4M_PI4P_M [M]
   rate = (((Kf * PI4P_M) * P4M_C) - (Kr * P4M_PI4P_M))
   with Kf = speed_P4M_PI4P s-1.uM-1, Kr = (KD_P4M_PI4P * speed_P4M_PI4P) s-1
   in M
44. PI4P_FAPP1_G: PI4P_G [Golgi_Vesicle_M] + FAPP1_C [C] <=> FAPP1_PI4P_G [Golgi_Vesicle_M]
   rate = (((Kf * PI4P_G) * FAPP1_C) - (Kr * FAPP1_PI4P_G))
   with Kf = speed_FAPP1_PI4P s-1.uM-1, Kr = (KD_FAPP1_PI4P * speed_FAPP1_PI4P) s-1, speed_FAPP1_PI4P = 1 s-1.uM-1, KD_FAPP1_PI4P = 9 molecules.um-2
   in Golgi_Vesicle_M
45. Sac1_G: PI4P_G [Golgi_Vesicle_M] <=> PI_G [Golgi_Vesicle_M]
   rate = ((Kf * PI4P_G) - (Kr * PI_G))
   with Kf = (3.276 * (ratio * (((start - 50.0) < t) * (1.0 - exp(((start - 50.0 - t) / 1000.0)))))) s-1, Kr = 0 s-1, ratio = 0 s-1
   in Golgi_Vesicle_M
46. RyR_Palk: Ca_C [C] <=> Ca_Ca_store [Ca_store]
   rate = - (r_Palk * Palk_kRyR * PRyR * (Ca_Ca_store - Ca_C))
   with Palk_kRyR = 0.01 um.s-1, PRyR = (winf * (1.0 + ((Ca_C ^ 3.0) / (Kb ^ 3.0))) / (1.0 + ((Ka ^ 4.0) / (Ca_C ^ 4.0)) + ((Ca_C ^ 3.0) / (Kb ^ 3.0)))) 1, Ka = 0.372 uM, Kb = 0.636 uM, winf = ((1.0 + ((Ka ^ 4.0) / (Ca_C ^ 4.0)) + ((Ca_C ^ 3.0) / (Kb ^ 3.0))) / (1.0 + (1.0 / Kc) + ((Ka ^ 4.0) / (Ca_C ^ 4.0)) + ((Ca_C ^ 3.0) / (Kb ^ 3.0)))) 1, Kc = 0.0057 1
   in ERM
47. leak_Palk: Ca_C [C] <=> Ca_Ca_store [Ca_store]
   rate = - (r_Palk * Palk_ker * (Ca_Ca_store - Ca_C))
   with Palk_ker = 0.0001554 um.s-1
   in ERM
48. SERCA_Palk: Ca_C [C] <=> Ca_Ca_store [Ca_store]
   rate = (Palk_Vserca * r_Palk * (Ca_C ^ 2.0) / ((Kserca ^ 2.0) + (Ca_C ^ 2.0)))
   with Palk_Vserca = 1e-12 uM.um.s-1, Kserca = 0.4 uM
   in ERM
49. KCNQ2/3: K_EX [EX] <=> K_C [C]
   modifier: KCNQ_PIP2_M [M]
   rate = 0.0
   with carrierValence = 1 1, Popen = 0.5 1, surface = 1500 um2, drivingf = 0.055 V, Hill_gating = 2 1, conductance = 6.5 1.0E-12 S
   in M
50. ER_leak_flux_FDH: Ca_C [C] <=> Ca_Ca_store [Ca_store]
   rate = - (r_FDH * vL * (1.0 - (Ca_C / Ca_Ca_store)) * r_FDH)
   with vL = 0 uM.um.s-1
   in ERM
51. IP3R_flux_FDH: Ca_C [C] <=> Ca_Ca_store [Ca_store]
   modifier: IP3_C [C]
   rate = - (r_FDH * Jmax2 * (1.0 - (Ca_C / Ca_Ca_store)) * pow((h * IP3_C * Ca_C / (IP3_C + KD_IP3_IP3R) / (Ca_C + KD_act_Ca_IP3R)),3.0))
   with Jmax2 = 200 uM.um.s-1
   in ERM
52. SERCA_flux_FDH: Ca_C [C] <=> Ca_Ca_store [Ca_store]
   rate = (r_FDH * vP * (Ca_C ^ 2.0) / ((kP ^ 2.0) + (Ca_C ^ 2.0)))
   with kP = 1.3 uM, vP = 0.3 uM.um.s-1
   in ERM
53. IP3R_Palk: Ca_C [C] <=> Ca_Ca_store [Ca_store]
   modifier: Palk_O4 [C]
   rate = - (r_Palk * Palk_kIP3R * Palk_O4 * removeuM * (Ca_Ca_store - Ca_C))
   with Palk_kIP3R = 0.04 um.s-1
   in ERM

Parameters
KfL1 = (KrL1 / KL1) uM-1.s-1; KrL1 = 5.55556 s-1; KfG1 = (0.1 * KfG2) um2.molecules-1.s-1; KfG2 = 0.0026666 um2.molecules-1.s-1; KrG2 = 0.68 s-1; KfL2 = KfL1 uM-1.s-1; KrL2 = (KL2 * KfL2) s-1; allRL = (RL_M + RLG_GDP_M + RLGbeta_M) molecules.um-2; KrG1 = (KfG1 * KG1) s-1; alpha = 100 1; KL1 = 2 uM; KL2 = (KL1 / alpha) uM
KG1 = (KG2 * alpha) molecules.um-2; KG2 = (KrG2 / KfG2) molecules.um-2; allRGbeta = (RG_GDP_M + RLG_GDP_M + RLGbeta_M + RGbeta_M) molecules.um-2; allGabg = (G_GDP_M + RG_GDP_M + RLG_GDP_M) molecules.um-2; allGaPLC = (GaGTP_PLC_M + GaGDP_PLC_M) molecules.um-2; allPIP2M = (PIP2_M + KCNQ_PIP2_M + PH_YFP_PIP2_M + boundPIP2_M) molecules.um-2; allPH_cytoplasm = (PH_YFP_C + IP3_PH_YFP_C) uM; speed_PH_PIP2 = 20 uM-1.s-1; KD_PH_PIP2 = 2 uM; speed_PH_IP3 = 10 uM-1.s-1; KD_PH_IP3 = 2 uM; K_plc = 0.2 um2.molecules-1.s-1
PLC_basal = 0 s-1; start = 120 s; end = 720 s; foldPIP2 = 3 1; KD_act_Ca_IP3R = 0.2 uM; KD_IP3_IP3R = 0.1 uM; IP3R = pow((h * IP3_C * Ca_C / (IP3_C + KD_IP3_IP3R) / (Ca_C + KD_act_Ca_IP3R)),3.0) 1; KD_DAG_C1 = 0.2 uM; speed_DAG_C1 = 0.2 uM-1.s-1; activePKC = (DAG_M * PIP2_M / ((DAG_M + (1000.0 * KD_DAG_C1)) * (PIP2_M + (1000.0 * KD_PH_PIP2)))) 1; h = (noninactiveIP3R / (noninactiveIP3R + inactiveIP3R)) 1; stim_4k = ((0.0023581 / (1.0 + exp( - (277.77777777777777 * ( - 0.0175 + OxoMforKinases))))) * stim_second) s-1
stim_4k_max = 9 s-1; stim_5K_max = 0.030923 s-1; stim_5k = (stim_5K_max / (1.0 + exp( - (277.77777777777777 * ( - 0.0175 + OxoMforKinases))))) s-1; tau_stim_onset = 1 s; k5k_base = 0.0117624 s-1; OxoMforKinases = 0 uM; all_IP3 = (IP3_C + IP3_LIBRAvIII_C + IP3_PH_YFP_C) uM; r_FDH = 1 1; r_Palk = 0 1; perms2pers = 1000 s-1; uM2nM = 1000 uM-1; removeuM = 1 uM-1
onset_second = 20 s; K4_base = (2.41884E-4 * 6.0) s-1; scale4K = 0.75 1; K4_rest = 0.00312 s-1; K4_Oxo = (K4_rest + ((stim_4k - K4_rest + K4_base) * (1.0 - exp(((start + tau_stim_onset - t) / tau_stim_onset))))) s-1; tau_second = 300 s; tau_Ga_PI4P_PLC = 241; tau_PM_PI4K = 210 s; star = 120 s; tau_PI4K = 300 s; speed_P4M_PI4P = 0.01 um2.s-1.molecules-1; KD_P4M_PI4P = 1.5 uM
stim_second = (1.0 + ((((stim_4k_max / (1.0 + exp( - (277.77777777777777 * ( - 0.0175 + OxoMforKinases))))) - (0.0077419 * stim_4k_max)) * (1.0 - exp(((start + onset_second - t) / tau_second)))) * ((start + onset_second) < t) * (t <= end))) s-1; tau_PIP2_PLC = 20 s